MNXR103931: RE3498

Reaction: 5(S),6(S)-epoxy-15(R)-HEPE (MNXM162636) + H2O (WATER) = 15(R)-HEPE (MNXM733682) + O2 (MNXM735438)
Mass and charge balanced.
Compounds:
- 5(S),6(S)-epoxy-15(R)-HEPE (MNXM162636; biggM:CE7109), C20H27O4, charge -1, SMILES CCC=CC[C@H](O)C=CC=CC=C/C=C/[C@H]1O[C@H]1CCCC(=O)[O-]
- H2O (WATER; mnx:WATER), H2O, charge 0, SMILES [H]O[H]
- 15(R)-HEPE (MNXM733682; biggM:CE7081), C20H29O3, charge -1, SMILES CC/C=C\C(O)C/C=C/C=C\C/C=C\C/C=C\CCCC(=O)[O-]
- O2 (MNXM735438; chebi:15379), O2, charge 0, SMILES O=O

The same reaction in each source database:
- BiGG RE3498N (RE3498): H2O H2O + 5(S),6(S)-epoxy-15(R)-HEPE = O2 O2 + 15(R)-HEPE
- BiGG RE3498R (RE3498): H2O H2O + 5(S),6(S)-epoxy-15(R)-HEPE = O2 O2 + 15(R)-HEPE
- VMH HMR_2561: O2 + 15(R)-HEPE => Water + 5(S),6(S)-epoxy-15(R)-HEPE
- VMH HMR_2578: O2 + 15(R)-HEPE => Water + 5(S),6(S)-epoxy-15(R)-HEPE
- VMH RE3498N: O2 + 15(R)-HEPE => Water + 5(S),6(S)-epoxy-15(R)-HEPE
- VMH RE3498R: O2 + 15(R)-HEPE => Water + 5(S),6(S)-epoxy-15(R)-HEPE
